Aryl hydrocarbon receptor (Ahr, UniProt Q8R4S6)

Organism: Mus musculus castaneus

Function
Ligand-activated transcriptional activator. Binds to the XRE promoter region of genes it activates. Activates the expression of multiple phase I and II xenobiotic chemical metabolizing enzyme genes (such as the CYP1A1 gene). Mediates biochemical and toxic effects of halogenated aromatic hydrocarbons. Involved in cell-cycle regulation. Likely to play an important role in the development and maturation of many tissues. Regulates the circadian clock by inhibiting the basal and circadian expression of the core circadian component PER1. Inhibits PER1 by repressing the CLOCK-ARNTL/BMAL1 heterodimer mediated transcriptional activation of PER1 (By similarity). The heterodimer ARNT:AHR binds to core DNA sequence 5'-TGCGTG-3' within the dioxin response element (DRE) of target gene promoters and activates their transcription (By similarity).

Reactions it takes part in
Aryl hydrocarbon receptor + Heat shock protein HSP 90-alpha + 2,3,7,8-tetrachlorodibenzo-p-dioxin => AHR-complex-ligand